Relations of Homo sapiens POLD2 in Comparative Toxicogenomics Database, through Pathway Commons
Gene-to-gene relations here were derived automatically, often by joining two papers through a shared chemical. They need not mean that one gene acts on the other.

POLD2 has its expression controlled by FGF2 [PMID 37664457].
POLD2 is affected by (-)-quinic acid [PMID 21751221]; 17beta-estradiol [PMID 19167446]; Enterolactone [PMID 19167446]; Mercury [PMID 16823088]; Resveratrol [PMID 19167446]; acrylamide [PMID 32763439]; all-trans-retinoic acid [PMID 18230668, 33167477]; aristolochic acid A [PMID 33212167]; benzo[a]pyrene [PMID 27901495]; benzo[e]pyrene [PMID 30157460]; bisphenol A [PMID 29275510, 34947998]; cobalt dichloride [PMID 19320972, 19376846]; coumestrol [PMID 19167446]; dioxygen [PMID 26516004]; guanine [PMID 26010525]; hydrogen peroxide [PMID 21751221]; ivermectin [PMID 32959892]; methapyrilene [PMID 30157460]; mifepristone [PMID 17584828]; quercetin [PMID 15309432].
POLD2 is in a complex with POLD1 [PMID 9114436, 9279361, 9563011, 11328591, 11968016, 14681455 and 2 more]; POLD3 [PMID 9114436, 9279361, 9563011, 11328591, 11968016, 14681455 and 5 more]; POLD4 [PMID 9114436, 9279361, 9563011, 11328591, 11968016, 14681455 and 2 more].